Seven-Transmembrane Receptors and Ubiquitination
Seven-Transmembrane Receptors and Ubiquitination. Sudha K. Shenoy. Circ Res. ;100(8):1142-1154. PMC1952537, F2

1. The proteasomal degradative pathway and ER quality control mechanisms are closely coupled. When misfolded upon synthesis, 7TMRs such as the delta opioid receptor (δOR), calcium sensing receptor (CaR) and thyrotropin releasing hormone receptor (TRHR) are ubiquitinated, retrotranslocated in a Sec61 dependent manner and degraded by the 26S proteasomal complex. 2. The metabotropic glutamate receptor (mGluR5) and Follitropin receptor (FSHR) are reported to be ubiquitinated and degraded by the proteasomal pathway. 3. Agonist stimulation of the β2AR leads to rapid polyubiquitination of G protein-coupled receptor kinase 2 (GRK2). This GRK2 regulation involves β-arrestin and Mdm2-dependent ubiquitination (not shown). Polyubiquitination of the Gαs subunit is also induced upon activation of the β2AR. Whether 7TMR stimulation plays a role in other examples of G protein subunit ubiquitination is currently unknown. These examples are discussed in the text. 4. Stimulation of Gαq-coupled receptors (e.g. muscarinic acetylcholine receptors) leads to the polyubiquitination and proteasome dependent degradation of Ins(1,4,5)P3 receptors located in the ER membrane resulting in a suppression of Ins(1,4,5)P3 induced Ca2+ mobilization. 5. Recent studies indicate that USP4, a deubiquitinating enzyme, can remove the polyubiquitin chains on ubiquitinated A2A adenosine receptors, thereby preventing receptor degradation and promoting 7TMR expression on the cell surface.

Possible Homo sapiens genes, matched automatically to the figure's text: GRM8, GRM7, GRM4, GRM3, FOXM1, GRM5, GRM2, FSHR, GRM1, GRK2, GRM6
